ESPNL: pathway-derived functional interactions
Reactome functional interaction network. Organism: Homo sapiens.

- ESPNL is acted on by [activation] OTOG, OTOGL, STRC.
- ESPNL is functionally linked, without direction, to [same complex] CAPZA1, CAPZA2, CAPZB, CASK, CDH23, CIB2, CLIC5, EPB41L1, EPB41L3, EPS8, EPS8L2, ESPN, EZR, FSCN2, GRXCR1, GRXCR2, GSN, LHFPL5, MPP1, MSN, MYH9, MYO15A, MYO1C, MYO3A, MYO3B, MYO7A, PCDH15, PJVK, PLS1, RDX, RIPOR2, SPTAN1, SPTBN1, TMC1, TMC2, TMIE, TPRN, TRIOBP, TWF1, TWF2, USH1C, USH1G, WHRN, XIRP2.